EC 1.5.3.5: (S)-6-hydroxynicotine oxidase

Other names: 6-hydroxy-L-nicotine oxidase; L-6-hydroxynicotine oxidase
Class: Oxidoreductases (EC 1.-.-.-) > Acting on the CH-NH group of donors (EC 1.5.-.-) > With oxygen as acceptor (EC 1.5.3.-)
Reaction catalysed:
- (S)-6-hydroxynicotine + O2 + H2O = 6-hydroxypseudooxynicotine + H2O2
Rhea reactions: (S)-6-hydroxynicotine + O2 + H2O = 6-hydroxypseudooxynicotine + H2O2 (RHEA:11880)
Comments:
- A flavoprotein (FAD).
- The enzyme, which participates in nicotine degradation, is specific for the (S) isomer of 6-hydroxynicotine.
- The bacterium Arthrobacter nicotinovorans, in which this enzyme was originally discovered, has a different enzyme that catalyzes a similar reaction with the less common (R)-isomer (cf. EC 1.5.3.6).
Cofactors recorded on its proteins: FAD (2)
Pathways recorded on its proteins:
- Alkaloid degradation; nicotine degradation; 6-hydroxypseudooxynicotine from nicotine (S-isomer route) (2)

Swiss-Prot proteins (2 in 2 organisms):
- Paenarthrobacter nicotinovorans (Arthrobacter nicotinovorans): 6-hlno (Q93NH4)
- Shinella sp. (strain HZN7): nctB (A0A075BSX9)
